Rafoxanide
Mus musculus, Comparative Toxicogenomics Database, MeSH D011888

Interactions in context:
- ABCB1A protein results in decreased susceptibility to Rafoxanide (PMID 20513441)
- Rafoxanide results in increased susceptibility to [ABCB1A protein results in increased transport of Xanthenes] (PMID 20513441)
